Reaction: (R)-ipsdienol:NADP+ oxidoreductase
KEGG reaction R10919

Equation
(R)-Ipsdienol + NADP+ <=> Ipsdienone + NADPH + H+

Compounds
NADPH (C00005, C21H30N7O17P3)
NADP+ (C00006, C21H29N7O17P3)
H+ (C00080, H)
(R)-Ipsdienol (C20943, C10H16O)
Ipsdienone (C20944, C10H14O)

Substrate-product pairs
NADPH / NADP+ (RC00001)
(R)-Ipsdienol / Ipsdienone (RC00241)

Pathways
Monoterpenoid biosynthesis (map00902)
Biosynthesis of secondary metabolites (map01110)

Enzymes
ipsdienol dehydrogenase (EC 1.1.1.386)

Orthologs
ipsdienol dehydrogenase (IDOLDH, K20142)

Comment
NAD+ (see R10918)

Cross-references
RHEA: 45119
